Candidate Homo sapiens genes, from OCR of the figure and alias matching: CDK1, PRKACG, PRKAR1A, PRKAR2A, PRKAR2B, PRKACA, PRKACB, PRKAR1B, MAP1LC3A

Caption: Model of cross-talk between mitochondrial ETC proteins and centrosomal kinases/proteins for centrosome function and bipolar spindles assembly. After nocodazole treatment, at M phase four inhibitors (two ETC inhibitors, ROT and AA; two Drp1 inhibitors; Mdivi-1 and Dynasore) were added to induce mitochondrial dynamic imbalance. AKAP1 is believed to be a scaffold protein that recruits PKA to modulate mitochondrial function at Drp1-Ser637 (also see ). In summary, upon normal conditions, during mitosis mitochondria are fragmented to facilitate segregation of this organelle to daughter cells. Mitochondrial fission is mediated by Cdk1-dependent phosphorylation and activation of Drp1-Ser616 []. Proper partitioning of mitochondria is required for inheritance during cell division, and then proceeds to the next cell cycle. However, upon inhibitor insulting conditions, mito-Drp1-Ser637 drives mitophagy via activated PKA during mitotic arrest. Dynamic Drp1-Ser637/Ser616 ratio affects the PINK1/Parkin pathway and promotes more efficient mitophagy while inducing multipolar spindles formation simultaneously. It appears that mito-Drp1-Ser637 induces mitochondrial fission to drive mitophagy and induces multipolar spindles formation to cause cell aneuploidy or cell death.
Paper: The Phosphorylation Status of Drp1-Ser637 by PKA in Mitochondrial Fission Modulates Mitophagy via PINK1/Parkin to Exert Multipolar Spindles Assembly during Mitosis. Huey-Jiun Ko, et al. Biomolecules. 2021 Mar;11(3):424. PMC7998912, F8
Pathway figure: Cross-talk between mitochondrial ETC proteins and centrosomal kinases/proteins for centrosome function and bipolar spindles assembly
